Glycolysis in Pongo abelii (Sumatran orangutan) (Pongo pygmaeus abelii)

Class: Carbohydrate degradation

Sub-pathway: D-glyceraldehyde 3-phosphate and glycerone phosphate from D-glucose
Step 1 of 4: Hexokinase-1, gene HK1, UniProt Q5RC71, EC 2.7.1.1
  a D-hexose + ATP => a D-hexose 6-phosphate + ADP + H(+) [RHEA:22740]
  D-fructose + ATP => D-fructose 6-phosphate + ADP + H(+) [RHEA:16125]
  D-glucose + ATP => D-glucose 6-phosphate + ADP + H(+) [RHEA:17825]
  D-mannose + ATP => D-mannose 6-phosphate + ADP + H(+) [RHEA:11028]
  D-glucosamine + ATP => D-glucosamine 6-phosphate + ADP + H(+) [RHEA:10948]
  Regulation: Hexokinase is an allosteric enzyme inhibited by its product D-glucose 6-phosphate. Hexokinase activity is inhibited by N-acetyl-D-glucosamine.
  Location: Mitochondrion outer membrane; Peripheral membrane protein. Cytoplasm, cytosol
  Function: Catalyzes the phosphorylation of various hexoses, such as D-glucose, D-glucosamine, D-fructose, D-mannose and 2-deoxy-D-glucose, to hexose 6-phosphate (D-glucose 6-phosphate, D-glucosamine 6-phosphate, D-fructose 6-phosphate, D-mannose 6-phosphate and 2-deoxy-D-glucose 6-phosphate, respectively). Does not phosphorylate N-acetyl-D-glucosamine (By similarity). Mediates the initial step of glycolysis by catalyzing phosphorylation of D-glucose to D-glucose 6-phosphate (By similarity). Involved in innate immunity and inflammation by acting as a pattern recognition receptor for bacterial peptidoglycan. When released in the cytosol, N-acetyl-D-glucosamine component of bacterial peptidoglycan inhibits the hexokinase activity of HK1 and causes its dissociation from mitochondrial outer membrane, thereby activating the NLRP3 inflammasome (By similarity).
  Evidence for the pathway: by similarity
Step 2 of 4: Glucose-6-phosphate isomerase, gene GPI, UniProt Q5R4E3, EC 5.3.1.9, 5.1.3.-
  alpha-D-glucose 6-phosphate <=> beta-D-fructose 6-phosphate [RHEA:11816]
  alpha-D-glucose 6-phosphate <=> beta-D-glucose 6-phosphate [RHEA:16249]
  alpha-D-fructose 6-phosphate <=> beta-D-fructose 6-phosphate [RHEA:85579]
  alpha-D-mannose 6-phosphate <=> beta-D-mannose 6-phosphate [RHEA:85583]
  D-glucose 6-phosphate <=> D-mannose 6-phosphate [RHEA:85575]
  Location: Cytoplasm. Secreted
  Evidence for the pathway: by similarity
Step 3 of 4: ATP-dependent 6-phosphofructokinase, liver type, gene PFKL, UniProt Q5R7V5, EC 2.7.1.11
  beta-D-fructose 6-phosphate + ATP => beta-D-fructose 1,6-bisphosphate + ADP + H(+) [RHEA:16109]
  Cofactors: Mg(2+)
  Regulation: Allosterically activated by ADP, AMP, or fructose 2,6-bisphosphate, and allosterically inhibited by ATP or citrate. GlcNAcylation by OGT overcomes allosteric regulation (By similarity).
  Location: Cytoplasm
  Evidence for the pathway: by sequence model
Step 3 of 4: ATP-dependent 6-phosphofructokinase, muscle type, gene PFKM, UniProt Q5RAG9, EC 2.7.1.11
  beta-D-fructose 6-phosphate + ATP => beta-D-fructose 1,6-bisphosphate + ADP + H(+) [RHEA:16109]
  Cofactors: Mg(2+)
  Regulation: Allosterically activated by ADP, AMP, or fructose 2,6-bisphosphate, and allosterically inhibited by ATP or citrate.
  Location: Cytoplasm
  Function: Catalyzes the phosphorylation of D-fructose 6-phosphate to fructose 1,6-bisphosphate by ATP, the first committing step of glycolysis.
  Evidence for the pathway: by sequence model
Step 3 of 4: ATP-dependent 6-phosphofructokinase, platelet type, gene PFKP, UniProt Q5R636, EC 2.7.1.11
  beta-D-fructose 6-phosphate + ATP => beta-D-fructose 1,6-bisphosphate + ADP + H(+) [RHEA:16109]
  Cofactors: Mg(2+)
  Regulation: Allosterically activated by ADP, AMP, or fructose 2,6-bisphosphate, and allosterically inhibited by ATP or citrate.
  Location: Cytoplasm
  Evidence for the pathway: by sequence model
Step 4 of 4: Fructose-bisphosphate aldolase A, gene ALDOA, UniProt Q5NVR5, EC 4.1.2.13
  beta-D-fructose 1,6-bisphosphate <=> D-glyceraldehyde 3-phosphate + dihydroxyacetone phosphate [RHEA:14729]
  Location: Cytoplasm, myofibril, sarcomere, I band. Cytoplasm, myofibril, sarcomere, M line
Step 4 of 4: Fructose-bisphosphate aldolase B, gene ALDOB, UniProt Q5RFA6, EC 4.1.2.13
  beta-D-fructose 1,6-bisphosphate <=> D-glyceraldehyde 3-phosphate + dihydroxyacetone phosphate [RHEA:14729]
  beta-D-fructose 1-phosphate <=> D-glyceraldehyde + dihydroxyacetone phosphate [RHEA:30851]
  Location: Cytoplasm, cytosol. Cytoplasm, cytoskeleton, microtubule organizing center, centrosome, centriolar satellite
  Function: Catalyzes the aldol cleavage of fructose 1,6-biphosphate to form two triosephosphates dihydroxyacetone phosphate and D-glyceraldehyde 3-phosphate in glycolysis as well as the reverse stereospecific aldol addition reaction in gluconeogenesis. In fructolysis, metabolizes fructose 1-phosphate derived from the phosphorylation of dietary fructose by fructokinase into dihydroxyacetone phosphate and D-glyceraldehyde (By similarity). Acts as an adapter independently of its enzymatic activity, exerts a tumor suppressor role by stabilizing the ternary complex with G6PD and TP53 to inhibit G6PD activity and keep oxidative pentose phosphate metabolism in check (By similarity).
  Evidence for the pathway: by similarity

Sub-pathway: D-glyceraldehyde 3-phosphate from glycerone phosphate
Step 1 of 1: Triosephosphate isomerase, gene TPI1, UniProt Q5R928, EC 5.3.1.1, 4.2.3.3
  dihydroxyacetone phosphate = methylglyoxal + phosphate [RHEA:17937]
  D-glyceraldehyde 3-phosphate <=> dihydroxyacetone phosphate [RHEA:18585]
  Location: Cytoplasm
  Function: Triosephosphate isomerase is an extremely efficient metabolic enzyme that catalyzes the interconversion between dihydroxyacetone phosphate (DHAP) and D-glyceraldehyde-3-phosphate (G3P) in glycolysis and gluconeogenesis.
  Function: It is also responsible for the non-negligible production of methylglyoxal a reactive cytotoxic side-product that modifies and can alter proteins, DNA and lipids.
  Evidence for the pathway: by sequence model

Sub-pathway: pyruvate from D-glyceraldehyde 3-phosphate
Step 1 of 5: Glyceraldehyde-3-phosphate dehydrogenase, gene GAPDH, UniProt Q5RAB4, EC 1.2.1.12, 2.6.99.-
  D-glyceraldehyde 3-phosphate + phosphate + NAD(+) <=> (2R)-3-phospho-glyceroyl phosphate + NADH + H(+) [RHEA:10300]
  S-nitroso-L-cysteinyl-[GAPDH] + L-cysteinyl-[protein] => L-cysteinyl-[GAPDH] + S-nitroso-L-cysteinyl-[protein] [RHEA:66684]
  D-erythrose 4-phosphate + phosphate + NAD(+) = (2R,3R)-1,4-bisphosphoerythronate + NADH + H(+) [RHEA:86563]
  Regulation: Glyceraldehyde-3-phosphate dehydrogenase activity is inhibited by fumarate, via the formation of S-(2-succinyl)cysteine residues.
  Location: Cytoplasm, cytosol. Cytoplasm, cytoskeleton. Nucleus
Step 2 of 5: Phosphoglycerate kinase 1, gene PGK1, UniProt Q5NVB5, EC 2.7.11.1, 2.7.2.3
  (2R)-3-phosphoglycerate + ATP <=> (2R)-3-phospho-glyceroyl phosphate + ADP [RHEA:14801]
  L-seryl-[protein] + ATP = O-phospho-L-seryl-[protein] + ADP + H(+) [RHEA:17989]
  Cofactors: Mg(2+)
  Location: Cytoplasm, cytosol. Mitochondrion matrix
  Evidence for the pathway: by similarity
Step 4 of 5: Alpha-enolase, gene ENO1, UniProt Q5R6Y1, EC 4.2.1.11
  (2R)-2-phosphoglycerate <=> phosphoenolpyruvate + H2O [RHEA:10164]
  Cofactors: Mg(2+)
  Location: Cytoplasm. Cell membrane
Step 5 of 5: Pyruvate kinase PKM, gene PKM, UniProt Q5NVN0, EC 2.7.1.40
  pyruvate + ATP = phosphoenolpyruvate + ADP + H(+) [RHEA:18157]
  Cofactors: Mg(2+), K(+)
  Regulation: Has high pyruvate kinase activity by itself and does not require allosteric activation by D-fructose 1,6-bisphosphate (FBP) for activity.
  Location: Cytoplasm
  Evidence for the pathway: by similarity
